Curated chemical-gene interactions, Comparative Toxicogenomics Database (part 1 of 2)
Organism: Rattus norvegicus

The compound results in increased expression of protein:
- Aagab, Aars1, Aars2, Abcb1a, Abcc2, Abcc3, Abcc4, Abcf1, Abhd13, Abhd4, Abi1, Ablim3, Acaca, Acp6, Acsl3, Acsl4, Acsm5, Adar, Afg2a, Afg3l1, Afg3l2, Aftph, Aimp1, Aimp2, Ak1, Akap10, Akap17a, Akap9, Akr1b1, Akr1b7, Akr7a3, Akt1, Aldoa, Als2, Amdhd2, Ampd3, Ankmy2, Ankrd17, Ankzf1, Anp32e, Anxa4, Anxa7, Aox1, Ap1g2, Ap4e1, Ap5b1, Ap5s1, Apoa2, Apoe, Aqp7, Arfgap1, Arg1, Arhgdib, Arhgef5, Armc6, Armc9, Arpc1b, Arsa, Ascc1, Asns, Aspscr1, Atad1, Atad3a, Atg12, Atg13, Atg16l1, Atg5, Atp13a1, Aup1, Bacc1, Bag2, Banf1, Bcar1, Bcas3, Bcl2l14, Bicc1, Bltp3b, Bop1, Bsg, C5h1orf50, Cad, Cadm1, Cap1, Capn2, Capn5, Card19, Carm1, Carmil1, Cars1, Cc2d1a, Vma22, Ccdc6, Cchcr1, Ccz1, Cd1d1, Cd2ap, Cd2bp2, Cd4, Cd9, Cdc123, Cdc16, Cdc5l, Cdk5rap1, Ceacam1, Cep68, Cflar, Ckap4, Cldn1, Clip1, Cln3, Clpb, Clpx, Cmas, Cnih4, Cnnm4, Cnot10, Cnp, Cog4, Col4a1, Colgalt1, Comtd1, Coq3, Coq8b, Coro1a, Cpox, Cpsf2, Cpsf6, Creg1, Csk, Csrp1, Ctps1, Cwc22, Cyb5r1, Cyb5r4, Cygb, Cyp7b1, Dap3, Dars1, Dcaf11, Ddx18, Ddx23, Ddx41, Ddx47, Ddx50, Ddx52, Ddx59, Des, Dhrs7b, Dhx30, Diaph1 (PMID 34915118)
- Dkc1, Dmac2, Dnajb1, Dnajb2, Dnajb4, Dnajb6, Dnajc8, Dock9, Dok1, Dph2, Dph5, Drap1, Dsp, Dync1i2, Dync1li2, Dynlt1, Edem3, Eef1d, Eef1e1, Eef1g, Eefsec, Ehbp1, Ehbp1l1, Eif2a, Eif2ak2, Eif2b2, Eif2b3, Eif2b4, Eif2s2, Eif3g, Eif4b, Eif6, Emc7, Emg1, Endog, Eng, Entpd2, Ephx1, Eprs1, Eps15, Eral1, Erap1, Erlec1, Ero1b, Exd2, Exoc3, Exosc7, Fads3, Faf2, Timcc, Fam98a, Farp1, Fars2, Fastkd2, Fbl, Fbn1, Fbp2, Fbxo4, Fchsd1, Fech, Fen1, Ferry3, Fhip1b, Fibp, Fkbp10, Fkbp11, Flii, Flnb, Fmc1, Fnbp1, Frk, Ftsj3, Fubp1, Fubp3, G6pd, Galk1, Gars1, Gbe1, Gcn1, Gda, Gdpd1, Gemin4, Gemin5, Gfpt1, Gga2, Ggt5, Ghitm, Gipc1, Glb1, Glb1l, Glmn, Glrx3, Gls, Gls2, Gmip, Gnpnat1, Golga2, Golga3, Golga4, Golgb1, Gp5, Gstm4, Gstm5, Gstm7, Gstp1, Gstt3, Gtf2f2, Gtf2h3, Gtpbp10, Gusb, H1f5, Hars2, Hax1, Hcfc1, Hcfc2, Hdlbp, Heatr1, Hibch, Hm13, Hmox1, Hnrnpa0, Hnrnpa1, Hnrnpm, Hnrnpr, Homer3, Hprt1, Hps5, Hspa14, Hspbp1, Htatip2, Iars1, Idua, Ifi47, Igfbp7, Igtp, Ikbkb, Imp3, Ino80, Inpp5k, Inppl1, Ints11, Ints8, Ipo4, Ipo7, Ipo9, Irf6, Irgq, Iscu, Ist1, Isyna1, Itgb6 (PMID 34915118)
- Itpr3, Jup, Kars1, Kat7, Katna1, Kbtbd2, Keap1, Kgd4, Khdrbs1, Khsrp, Kif3a, Klc4, Kptn, Krr1, Lars1, Lemd3, Leo1, Lgals3, Lgals3bp, Llgl1, Lrrc40, Lrrfip1, Lxn, Lypla2, Lzic, Maged2, Man1a2, Maoa, Map1b, Mapt, Mark2, Mars1, Mcam, Med4, Mesd, Metap2, Mettl15, Mfge8, Mfn2, Slc75a1, Mgst1, Micu1, Mocos, Mospd1, Mrpl11, Mrpl12, Mrpl15, Mrpl32, Mrpl37, Mrps16, Mrps22, Mrps25, Mrps26, Mrps27, Mrps33, Msmo1, Mthfd1l, Mtif2, Mto1, Mtpap, Mvd, Mybbp1a, Myl12a, Myo18a, Naa15, Naa50, Nampt, Nanp, Nars1, Nasp, Nat10, Nucleolin, Ndufaf1, Ndufv3, Nek2l1, Nfkbib, Nif3l1, Nln, Nmi, Nmt1, Nob1, Nop2, Nop56, Nop58, Nop9, Nphp3, Nploc4, Npm1, Nprl3, Nqo1, Nrbp1, Nsdhl, Nsfl1c, Nsun2, Nt5c3b, Ntan1, Ntpcr, Nuak2, Nubp1, Nucb2, Nudc, Nudcd3, Nup160, Nup205, Nup210, Nup37, Nup43, Nup54, Nup58, Nup62, Nup85, Nup88, Nup93, Nup98, Oga, Os9, Osbpl9, Otud6b, Pabpc4, Pabpn1, Pak1, Pam16, Paqr5, Pard6b, Parn, Parp3, Parp9, Pbdc1, Pbxip1, Pck2, Pcmtd1, Pcna, Pcyt1a, Pcyt2, Pdcd11, Pdcd6, Pde4dip, Pde5a, Pdlim4, Pdlim7, Pdpk1, Peak1, Pelp1, Pex1, Pfkfb2, Pfkp, Pgam5, Pgd, Pgpep1, Pick1 (PMID 34915118)
- Pik3r4, Pin1, Pip4p2, Pir, Pitrm1, Pkp2, Plcb3, Plcd1, Pld3, Pld4, Plec, Pls1, Plxdc2, Pofut2, Poglut2, Poldip3, Polr2a, Polr2l, Pon3, Pop1, Ppa1, Ppie, Ppp1r12a, Ppp4r1, Prdx1, Prdx4, Prex1, Prkci, Prkg2, Prkra, Prpf4, Prrc1, Psmb10, Psmb8, Psmb9, Psmc4, Psmg3, Ptbp1, Ptbp2, Ptbp3, Ptgfrn, Ptgr1, Ptma, Ptpn13, Ptpn23, Ptprc, Pycr3, Rab23, Rab9a, Rad23b, Rangap1, Rars1, Rasa1, Rbm26, Rbm3, Rcl1, Rcor1, RGD1309362, Rgl3, Rin3, Ripk3, Rnf14, Rnf40, Rnh1, Rnps1, Rpa3, Rpia, Rplp1, Rpp30, Rps17, Rps21, Rps6kb2, Rpusd3, Rras, Rrbp1, Rrp9, Rrs1, Rtn4, Rxrb, Sae1, Safb, Samhd1, Sars1, Scoc, Scyl1, Sdcbp, Sec16a, Serpinb8, Serpinh1, Setd7, Sf3a2, Sf3b2, Sgpl1, Sh3bgrl, Sh3bgrl3, Shc1, Shtn1, Sirt2, Slc17a1, Slc17a3, Slc1a4, Slc25a19, Slc25a24, Slc30a7, Slc35e1, Slc6a6, Smarca4, Smim1, Smpd4, Smyd3, Snd1, Snrpa, Spcs2, Spg7, Sptlc1, Sptlc2, Sqle, Sra1, Srgap2, Srm, Srp72, Srsf11, Srxn1, St14, St6gal1, Stam2, Stambp, Stat2, Stat6, Stau1, Steap3, Stn1, Stoml2, Stub1, Stx16, Stx2, Stx5, Stxbp4, Sumf1, Sumf2, Syap1, Taldo1, Tamm41, Tapbpl, Tbc1d17, Tbc1d2b, Tbc1d9b, Tbl3, Tbxas1, Tcirg1 (PMID 34915118)
- Tcp11l1, Tep1, Tfam, Tfb1m, Thada, Tkt, Tm9sf4, Tmbim6, Tmem42, Tmem43, Tmx1, Tnpo2, Tnpo3, Tom1, Tomm22, Tomm70, Top3b, Tpd52, Tpd52l2, Tpr, Tprg1l, Tradd, Trim2, Trim25, Trmt1, Trmt10c, Trmt6, Tsfm, Ttc21b, Tuba1c, Tubb6, Tufm, Txnl1, Txnrd1, Tyms, Tyw1, U2surp, Ubac2, Ubap2l, Ube2o, Ubl4a, Ublcp1, Ubxn1, Ubxn7, Uckl1, Ugdh, Ugp2, UGT1A6, Umps, Unc93b1, Upp1, Usp16, Usp25, Usp8, Vars1, Vasp, Vat1, Vcpip1, Vldlr, Vps39, Vps4b, Vwa1, Vwa5a, Wdr4, Wdr43, Wdr6, Wipi2, Xiap, Xpnpep1, Xrcc5, Yars1, Ybx1, Yme1l1, Ywhag, Chchd2l2, Zc3h4, Zc3hav1, Zfp622, Zfp638, Zftraf1, Zfyve1, Zfyve16 (PMID 34915118)
- Actn1, Alb, Aldh1a1, Anxa1, Anxa2, Ccdc91, Cdkn2a, Ces1e, Fdps, Gstm2, Gstm3, Hp, Hpx, Hspa9, Irgc, Larp7, Pdha1, Pdia3, Pkm, Plg, Ppp1r36, Pspc1, Pygb, Ribc1, Sdha, Septin3, Tf, Trub2, Emc2, Tuba3a, Tubb5, Vim (PMID 26072098)
- Acsl1, Actn4, Aldh3a2, Asl, Ddx39b, Cacna2d3, Csad, Ddost, Dpys, Eef2, Gckr, Gne, Gss, Haao, Hmces, Hspb7, Kcnt2, Lonp1, Lss, Me1, Otc, Park7, Pc, Pklr, Pygl, Sult1e1, Tars1, Tpi1, Veph1 (PMID 26597043)
- Apaf1, Atf4, Camkk2, Fis1 (PMID 33651226)
- Ccl2, Il13, Il6, Tnf (PMID 26025059)
- Aifm1, Casp3 (PMID 34461274)
- Bax, Cox17 (PMID 30107153)
- Nlrp3, Sqstm1 (PMID 33187795)
- Dnm1l (PMID 35149085)
- Star (PMID 35063618)

The compound results in increased expression of mRNA:
- Aadac, Abat, Abca3, Abcc4, Abcg3, Abhd17c, Abhd2, Ablim3, Acaa1a, Acadm, Aco1, Acss3, Actn1, Adam23, Adap2, Akr1b10, Aldh1a1, Aldh7a1, Amt, Angpt1, Angptl7, Ankrd33b, Ano1, Apcs, Apob, Apobec3, Arpc4, Asl, Ass1, Atp6ap2, Atp6v1b2, Atp8a1, Avpr1a, B3gat1, B4galt5, Baiap2l1, Banp, Borcs8, Bst2, C2cd2l, Calb2, Ccdc77, Ccdc80, Ccdc85c, Ccng1, Cd302, Cd34, Cd36, Cd53, Cd68, Cdh5, Cdhr5, Cdkl5, Cemip, Cep152, Ces2g, Cldn1, Clic2, Clmn, Clrn3, Clybl, Cmip, Cobl, Col6a1, Copz2, Cpne3, Cpt1a, Crtap, Cryl1, Csrp1, Ctns, Ctsc, Cyb5r3, Cygb, Cyp2j4, Cys1, Dap, Ddah1, Ddt, Ddx19a, Dipk1a, Dnajc6, Dpp7, Dram2, Dsel, Dusp12, Dusp7, Echs1, Ecm1, Edrf1, Eef1akmt3, Efcab5, Egfr, Elovl2, Elovl6, Enpp2, Epb41l3, Ephx1, Eps8, Ern1, Errfi1, Ethe1, F13b, Fam151a, Fam169a, Sack1g, Fastkd5, Fbn1, Fbxo32, Fkbp9, Fmo3, Folr1, Fuca1, Gabbr2, Gabrb3, Gabrg1, Garnl3, Gask1b, Gck, Gda, Ghr, Glmp, Glod4, Glrx, Gls, Glyatl2, Gnao1, Gnpda1, Gns, Gprin3, Gpx1, Grb10, Greb1, Grn, Gspt1, Gsta1, Gsta3, Gsta4, Gstm4, Gstp1, Gstt1, Gzmc, Hadh, Hexa, Hexb, Hmgcs2, Hs1bp3, Hsd17b10, Hspa8, Hspbap1 (PMID 28522335)
- Htra1, Htra3, Hyal1, Id2, Iffo2, Ifi27, Igf1, Igfals, Igfbp3, Igsf11, Il13ra1, Il20ra, Il6r, Insr, Ints8, Itgbl1, Itm2b, Jak1, Jak2, Kcnj15, Kcnk5, Kiaa0930, Klf13, Klhl4, Klk1, L3hypdh, Lama1, Lhx8, Lims2, Lipg, Lpar3, Lpin1, Lrp6, Ltbp4, Ly6k, M6pr, Mab21l3, Maf, Maob, Map1b, Map3k15, Map3k2, Mapk4, Mapt, Mfsd1, Mfsd2a, Mir290, Mir6216, Mir802, Mlec, Mllt3, Mlph, Mmd2, Mmp11, Morf4l2, Mpst, Mthfr, Mxra8, Myo19, Myrf, Nabp1, Nedd4l, Nfia, Nkain1, Nox4, Npl, Nqo1, Nqo2, Nr1d1, Nr1d2, Nr1h4, Nrep, Nrp1, Nt5e, Nup98, Nxpe4, Olfml1, Osr1, Osr2, P4ha1, Pah, Papss2, Pc, Pdgfra, Pdha1, Pdk2, Pdp2, Pfkfb1, Pgap6, Pgrmc1, Phgdh, Phykpl, Pik3r1, Pir, Pitpnc1, Pklr, Pla2g15, Pla2g7, Plaat3, Plppr1, Pls3, Pltp, Plxdc2, Polr3g, Pon3, Ppat, Prdx3, Prima1, Proc, Pros1, Prss12, Prxl2b, Psat1, Psph, Pth1r, Ptprd, Ptprn, Rac3, Rbp1, Rcan1, Reep3, Rem2, Rgl1, Rgs5, Rhou, Rida, Rnf130, Rpl10l3, Rpl10-ps13, Rrm2, Rspry1, Rtel1, Safb, Samd9l, Scpep1, Scrg1, Scrn1, Selenbp1, Sema3c, Septin11, Serpinb6b, Serpinf1, Sesn3, Setd7, Sfxn2, Sgk1, Sgpp1, Shmt1, Shroom1, Siae (PMID 28522335)
- Sirpa, Slc16a10, Slc16a12, Slc16a14, Slc16a2, Slc16a6, Slc16a9, Slc17a4, Slc1a3, Slc22a1, Slc22a23, Slc22a6, Slc22a8, Slc26a8, Slc27a2, Slc2a2, Slc2a5, Slc2a9, Slc34a3, Slc35a1, Slc37a4, Slc38a3, Slc38a7, Slc39a12, Slc3a2, Slc43a2, Slc49a4, Slc51a, Slc5a12, Slc5a2, Slc6a19, Slc6a8, Slc7a11, Slc7a7, Slc7a8, Slc7a9, Slfn5, Snai2, Snta1, Sntb1, Sod3, Sorcs2, Sos1, Sparcl1, Spin1, Spty2d1, Srd5a1, St6galnac3, St6galnac4, Steap1, Steap2, Sumf2, Suox, Sval1, Tanc2, Tbc1d12, Tbc1d13, Tead1, Tgfb3, Tgm2, Timm8a2, Tinag, Tkt, Tmed3, Tmed7, Tmem106a, Tmem140, Tmem144, Tmem14a, Tmem47, Tnfrsf9, Tnks2, Tpp1, Trim5, Trpv4, Tspan33, Txn1, Txndc17, Uap1l1, Ugt1a7c, Ugt2b35, Ugt2b7, Umps, Vdac1, Vkorc1, Vma21, Vstm5, Xbp1, Zbed4, Zbtb16, Zdhhc2, Zfp354a, Zfp36l1, ZNF442 (PMID 28522335)
- Ccna2, Ccnb1, Ccne1, Cdc6, Cdca8, Cep55, Espl1, Fanca, Fancb, Kif4a, Mcm5, Ndc80, Plk1, Prc1, Sgo2, Top2a, Tpx2, Ube2c (PMID 38301995)
- Cxcl13, Dnase1l3, Gzmb, Lcn2, Ly6g6c, RT1-A3, RT1-CE16, Rt1-ec2 (PMID 20409345)
- Apaf1, Bax, Casp3, Casp9, Cox17 (PMID 30107153)
- Cyp11a1, Cyp17a1, Hsd3b1, Star (PMID 35063618)
- Egr1, Il1b, Tnf (PMID 14644096)
- Nfe2l2 (PMID 35088268)
- Pten (PMID 34461274)

The compound results in decreased expression of mRNA:
- A2m, Abcg1, Abhd8, Abr, Ace, Ace2, Acot7, Acot9, Acsl5, Acsm3, Adam1a, Afmid, Agrn, Akap1, Akr1b1, Aldh4a1, Ampd3, Anxa2, Apbb1ip, Apon, Aqp6, Arrdc2, Atp1b1, Atp5mk, Atraid, Bmal1, Bmp3, Btg2, Caln1, Camk2n2, Capn1, Casp1, Ccdc185, Ccdc89, Ccer1, Ccl5, Ccl6, Cd24, Cd38, Cd48, Cd9, Cdca3, Cdh1, Ceacam20, Cfp, Chac1, Chchd1, Chrm3, Cimap1d, Cldn17, Cldn8, Clic1, Cmtm8, Cnksr1, Cox14, Cry1, Crym, Cst13, Cst3, Cstb, Ctss, Ctsz, Cxcl13, Cxcl9, Cyfip2, Cyp24a1, Cyp2b3, Cyp4v3, Dapk1, Defb1, Dll4, Dnajc5b, Dnase2, Dock2, Dusp6, Egr1, Ehd4, Emb, Emcn, Erbb4, Esm1, F2r, Fam170b, Fam229a, Fam43a, Fam78a, Sack1b, Fau, Fcgr2a, Foxa3, Foxc1, Fras1, Frem2, Fut8, Gas5, Gclc, Ggct, Gpr31, Grik3, Gzma, H1f0, H3C8, H4c8, Hacd4, Hk1, Hmgcs1, Hpgds, Hrg, Id3, Ier2, Igfbp4, Igkc, Il12rb2, Il18, Il33, Ildr1, Iqcf1, Iqcf5, Iqcf6, Iqgap1, Isg20, Itga4, Itga6, Itgb2, Itprip, Junb, Kcnj1, Kcnt1, Klrd1, L1cam, Lamb2, Laptm4b, Ldlr, Lgals3, Lilrb4, Limd2, Liph, Loxl4, Lrp1, Lrrc66, Maml2, Map3k1, Mapk13, Marchf11, Mcoln3, Medag, Mep1b, Mettl23, Slc60a1, Mid1ip1 (PMID 28522335)
- Mir190a, Mir22, Mmgt2, Mocs1, Mocs2, Mrc2, Mrpl36, Mrpl42, Mrpl48, Ms4a6b, Muc20, Myc, Nat8f4, Ncf1, Ndst1, Ndufa11, Ndufa3, Nfil3, Nr0b2, Nt5c, Nupr1, Nupr2, Pappa, Parp8, Pctp, Pde1a, Pfkp, Pim1, Plac8, Polr2i, Polr3k, Prm3, Prrc2c, Prss40, Ptgfr, Ptgs1, Ptprc, Rab38, Rac2, Ralgdsl4, Rasgrp1, Rasgrp3, Reep6, Rgs18, Rgs21, Rpph1, Rn5s, Rnd2, Rnf125, Rnf183, Romo1, Rorc, Rpl10a, Rpl12, Rpl24l1, Rpl35a, Rpl36, Rpl36al2, Rpl37, Rpl37a-ps1, Rpl39, Rpl9, Rps10, Rps14, Rps17l1, Rps17l3, Rps18, Rps20, Rps4x-ps13, Rps8l1, Rpsa, Rsrp1, Runx2, Satb2, Scin, Sdhaf3, Sec61g, Sema3d, Sema6a, Serpina1, Serpinb9, Sh3bgrl3, Mnmip1, Sik1, Skap1, Slc10a2, Slc16a7, Slc1a4, Slc23a3, Slc2a1, Slc35g1, Slc50a1, Slc6a12, Slfn5, Slpi-ps2, Smlr1, Snrnp25, Snrpg, Sorl1, Sort1, Sox9, Sp4, Spata21, Spata32, Spatc1, Spire1, Spmip10, Srsf5, St14, St3gal5, Sult4a1, Syne1, Tafa4, Tas1r1, Tbc1d9, Tcp11l2, Terc, Tes, Tfap2b, Thbs2, Tlr1, Tlr6, Tm4sf1, Tm4sf20, Tmc4, Cdc50b, Tnfrsf11b, Tnfsf13, Tns3, Tob1, Tomm5, Tomm7, Trim2, Trim80, Tspan4, Tspan8, Ttll10, Txnip, Tyrobp, Ube2l6, Uqcc5, Utrn, Vps45, Vsig4, Wsb1, Xk, Ydjc, Znhit2 (PMID 28522335)
- Abcd2, Ap3b2, App, Atp6v1g3, Bpifa2f, Ccl2, Cd69, Cdc25b, Cdh2, Clec2d, Cul2, Gapdhs, Lep, Lrp5, Mapk8ip3, Pgam2, Prkcb, Rbp7 (PMID 20409345)
- Aldh1a1, Nrg1, Nrg3, Rec8, Stra8 (PMID 35063618)
- mt-Atp6, mt-Atp8, Bcl2, Sdha, Uqcrq (PMID 30107153)
- Mir21 (PMID 34461274)
- Rb1 (PMID 38301995)

The compound results in decreased expression of protein:
- Aass, Abca2, Abcb6, Abhd14a, Acaa2, Acmsd, Acot12, Acox1, Acsf2, Acy1, Adh1c, Agpat1, Akr1c3, Akr7a2, Aspdh, Bphl, Ca12, Cat, Clrn3, Cnnm2, Coq10a, Coq10b, mt-Co1, mt-Co2, Cst6, Cyp2e1, Cyp2t1, mt-Cytb, Dao, Dcxr, Decr2, Dhrs1, Dhtkd1, Dio1, Dnase2, Dpys, Eci1, Eci3, Enpp1, Fbxw17, Fggy, Fmo1, Fn3k, Folh1, Ftl1, Fuom, Galm, Gamt, Gapdhl10, Gba3, Gchfr, Gldc, Glyat, Glyatl1, Gng7, Gpx1, Grtp1, Gsta1, Gtpbp3, Haao, Hadh, Heph, Hgd, Hira, Hps6, Hykk, Iah1, Khk, Kmo, Kyat1, Kynu, Macrod1, Mfsd4b2, Mgll, Miox, Msrb1, Mtarc2, Mup4l1, Mup5, Naglt1, Naprt, Nat8, Nat8b, Nat8f1, Nat8f5, mt-Nd4, Neu1, Nudt12, Pacc1, Papss1, Pbld1, Pex11a, Plbd1, Pm20d1, Ppp2r5b, Prodh1, Prodh2, Pxmp2, Pyroxd2, Qprt, Rab34, Rab3d, Retsat, Rhoq, Rida, Rrp7a, Rufy3, Sat2, Slc16a4, Slc22a2, Slc22a22, Slc22a23, Slc25a23, Slc25a4, Slc28a1, Slc2a5, Slc49a3, Slc5a11, Slc5a8, Slc6a19, Snx17, Steap2, Sult1c2, Sult1c2a, Tmem135, Tpmt, Trim21, Usp40, Vill, Vnn1, Xpnpep2 (PMID 34915118)
- Abcf3, Acads, Actb, Acy3, Adrm1, Akr1a1, Akr1c14, Alad, Amacr, Apeh, Bckdha, Bhmt, Ca3, Calr, Cdo1, Comt, Cpq, Cps1, Czib, Dbt, Dck, Dnajc3, Eif3i, Fsip1, Ftcd, Gapdh, Gimap8, Glo1, Gnmt, Gpd1, Hao2, Hdhd3, Hmgcs2, Hpx, Hspa5, Hspa9, Krt4, Krt77, Lmna, Lpp, Mdh1, Mpst, Mvp, Nploc4, Pah, Pbld1, Pdia4, Phb1, Phyhd1, Prdx1, Psmd8, Psmd9, Rab8b, Rack1, RGD1311745, Rpsa, Sh3bp5, Tkt, Tpm4, Txnl1, Upb1, Wfdc12, Xylb (PMID 26597043)
- Aldh9a1, Cct3, Dctn2, Ddx4, Dnph1, Eef1g, Eno1, Ero1a, Fdxr, Gss, Hnrnph1, Hsp90aa1, Hsp90b1, Hspa1a, Hspa8, Kif15, Mapre3, Ndufa10, Nit1, Nme7, Pdilt, Qdpr, Shox2, Stip1, Thop1, Zfp672 (PMID 26072098)
- mt-Atp6, mt-Atp8, Bcl2 (PMID 30107153)
- Il10, Il4 (PMID 26025059)
- Prkn, Pink1 (PMID 38373586)
- ABCB1 (PMID 17803981)
- Ar (PMID 35063618)
- Mfn2 (PMID 33651226)

The compound analog results in decreased expression of protein:
- Aass, Abcf3, Acadm, Acads, Aco1, Acsl1, Actb, Aip, Akr1a1, Akr1c14, Alad, Aldh16a1, Apeh, Arg1, Bckdha, Bhmt, Ca3, Calr, Cdca3, Cdo1, Clpx, Cmbl, Comt, CSTP1, Dck, Dnajc3, Eif3i, Fahd1, Folr2, Fsip1, Ftcd, Fth1, Gapdh, Gimap8, Gpd1, Grb2, Grin3a, Gripap1, Grpel1, Gsta2, Gsta3, Gsta5, Gstm3, Gstt2, Hadh, Hal, Hmgcs2, Hpx, Hspa9, Hspd1, Krt77, Krt8, Mdh1, Mpst, Msra, Ndufs1, Nit1, Oat, Pah, Pbld1, Pc, Pcca, Pccb, Pdia4, Phb1, Phyhd1, Prdx6, Psmd8, Pter, Ran, Rgn, Sardh, Sarnp, Selenbp1, Sh3bp5, Snd1, Sult1a1, Taldo1, Tkt, Trap1, Tst, Txnl1, Ugdh, Upb1, Uqcrfs1, Vim (PMID 26597043)
- Ccne1, Cct4, Dctn2, Eef1g, Eef2, Ggnbp1, Hnrnph1, Hsp90aa1, Hsp90b1, Ide, Irgc, Lmna, Matr3, Nme7, Nucb2, Pdia6, Pih1d1, Prkar2a, Sumo3, Tcp1, Tuba1a, Tuba8 (PMID 26072098)

The compound analog results in increased expression of protein:
- Alb, Cct2, Cct5, Cdkn2a, Ces1e, Fdps, Gss, Hpx, Hsp90ab1, Hyou1, Kif27, Mterf3, Pabpc1, Park7, Pdha2, Pebp1, Ppp1r36, Prdx2, Ptpn1, Pygb, RGD1311745, Ribc1, Spata20, Tf, Tmem43, Tpm3, Trub2, Tuba3a, Tubb3, Vim, Zfp672 (PMID 26072098)
- Acat1, Aldh3a2, Apoe, As3mt, Atp5f1a, Baat, Ddx39b, Csad, Cth, Ddost, Dmgdh, Dpys, Gne, Gstm1, Haao, Hdhd3, Hsp90aa1, Lss, Otc, P4hb, Pdia3, Pklr, Serpina1, Sult1e1, Tars1, Trub1, Yars1 (PMID 26597043)
- Mlkl, Ripk1, Ripk3 (PMID 29860048)

The compound analog affects the expression of protein:
- Akr1d1, Aldh6a1, Amacr, Cat, Cps1, Cpt2, Krt18, Prdx1, Tpi1 (PMID 26597043)
- Actb, Aldh9a1, Eno1, Glul, Pdilt (PMID 26072098)

The compound affects the expression of mRNA:
- Afap1, Ahnak, Cyba, Dcn, Evi2b, Hprt1, Mme, P2rx7, P2ry13, Tlr3, Tmem37 (PMID 28522335)
- Myc, Rassf1 (PMID 27884059)

The compound affects the expression of protein:
- Acadm, Aco1, Aldh6a1, Cat, Cth, Krt18, Nsfl1c (PMID 26597043)
- Actb, Glul, Park7 (PMID 26072098)

The compound results in increased cleavage of protein:
- Casp1, Gsdmd (PMID 33187795)
- Casp3 (PMID 30107153)
- Casp9 (PMID 33651226)

The compound affects the methylation of promoter:
- Cdh1, Myc, Rassf1, Vhl (PMID 27884059)

The compound results in increased phosphorylation of protein:
- Ddit3, Eif2s1 (PMID 33651226)
- Mlkl, Ripk3 (PMID 33187795)

The compound results in increased secretion of protein:
- Il18, Il1b (PMID 38373586)

The compound results in decreased phosphorylation of protein:
- Creb1 (PMID 35063618)

The compound results in decreased activity of protein:
- Gapdh (PMID 16322075)

The compound results in increased expression of protein alternative form:
- Xbp1 (PMID 33651226)

Interactions in context:
- 4-phenylbutyric acid inhibits the reaction [the compound results in increased expression of APAF1 protein] (PMID 33651226)
- Apigenin inhibits the reaction [the compound results in increased expression of APAF1 mRNA] (PMID 30107153)
- 4-phenylbutyric acid inhibits the reaction [the compound results in increased expression of ATF4 protein] (PMID 33651226)
- the compound results in increased expression of and affects the cleavage of ATF6 protein (PMID 33651226)
- Apigenin inhibits the reaction [the compound results in decreased expression of ATP6 mRNA] (PMID 30107153)

Compound: alpha-Chlorohydrin (MeSH D000517)
